aacs, acetoacetyl-CoA synthetase (Danio rerio)

Lipid-related gene in the LIPID MAPS Proteome Database (LMP011697). Gene ID 393984. UniProt A3QK15.

Synonyms: zgc:56105
Alternate names: acetoacetyl-CoA synthetase
EC Number: 6.2.1.16
Catalytic Activity: ATP + acetoacetate + CoA = AMP + diphosphate + acetoacetyl-CoA.
Function: Activates acetoacetate to acetoacetyl-CoA. {ECO:0000250}.
Similarity: Belongs to the ATP-dependent AMP-binding enzyme family. {ECO:0000305}.
Subcellular Location: Cytoplasm, cytosol {ECO:0000250}.
KEGG pathways: Butanoate metabolism
GO function: acetoacetate-CoA ligase activity (IEA); ATP binding (IEA)
GO process: fatty acid metabolic process (IEA)
GO component: cytoplasm (IEA)
Domains: AMP-binding, conserved site; AMP-dependent synthetase/ligase; Acetoacetyl-CoA synthase